Reaction: aldehydo-D-glucuronate + Alcohols = Beta-D-Glucuronides + H2O
Not balanced or not checked.
Compounds:
- aldehydo-D-glucuronate (MNXM147428; chebi:142686), C6H9O7, charge -1, SMILES O=C[C@H](O)[C@@H](O)[C@H](O)[C@H](O)C(=O)[O-]
- Alcohols (MNXM491162; seedM:cpd22318), HO*, charge 0, SMILES [*]O[H]
- Beta-D-Glucuronides (MNXM491955; seedM:cpd22449), C6H8O7*, charge -1, SMILES [*]O[C@@H]1O[C@H](C(=O)[O-])[C@@H](O)[C@H](O)[C@H]1O
- H2O (WATER; mnx:WATER), H2O, charge 0, SMILES [H]O[H]

The same reaction in each source database:
- ModelSEED: H2O + Beta-D-Glucuronides = Alcohols + GLUCURONATE

Names: beta-D-glucuronoside glucuronosohydrolase; BETA-GLUCURONID-RXN.c; beta-glucuronidase; beta-glucuronide glucuronohydrolase glucuronidase; exo-beta-D-glucuronidase; ketodase
EC numbers: 3.2.1.31 (beta-glucuronidase)
Source identifiers: ModelSEED rxn19229
MetaNetX MNXR175329
